Cadmium Chloride
Chelon saliens, Comparative Toxicogenomics Database, MeSH D019256

Cadmium Chloride results in decreased activity of protein:
- POR (PMID 17113746)
